Shiga Toxin 2
Homo sapiens, Comparative Toxicogenomics Database, MeSH D022641

Shiga Toxin 2 results in increased activity of protein:
- CASP3, CASP7, MAPK1, MAPK3 (PMID 12826277)

Shiga Toxin 2 results in increased secretion of protein:
- CCL22, CCL5, CXCL8 (PMID 16366002)

Interactions in context:
- [Terbutaline results in increased activity of ADRB2 protein] inhibits the reaction [Shiga Toxin 2 results in increased activity of CASP3 protein] (PMID 12826277)
- [Terbutaline results in increased activity of ADRB2 protein] inhibits the reaction [Shiga Toxin 2 results in increased activity of CASP7 protein] (PMID 12826277)
- [Terbutaline results in increased activity of ADRB2 protein] inhibits the reaction [Shiga Toxin 2 results in increased activity of MAPK1 protein] (PMID 12826277)
- [Terbutaline results in increased activity of ADRB2 protein] inhibits the reaction [Shiga Toxin 2 results in increased activity of MAPK3 protein] (PMID 12826277)
- Terbutaline inhibits the reaction [Shiga Toxin 2 results in increased activity of CASP3 protein] (PMID 12826277)
- Terbutaline inhibits the reaction [Shiga Toxin 2 results in increased activity of CASP7 protein] (PMID 12826277)
- Lipopolysaccharides promotes the reaction [Shiga Toxin 2 results in increased secretion of CCL22 protein] (PMID 16366002)
- Lipopolysaccharides promotes the reaction [Shiga Toxin 2 results in increased secretion of CCL5 protein] (PMID 16366002)
- Lipopolysaccharides promotes the reaction [Shiga Toxin 2 results in increased secretion of CXCL8 protein] (PMID 16366002)
- Terbutaline inhibits the reaction [Shiga Toxin 2 results in increased activity of MAPK1 protein] (PMID 12826277)
- Terbutaline inhibits the reaction [Shiga Toxin 2 results in increased activity of MAPK3 protein] (PMID 12826277)

Effects on cell and tissue processes:
- Shiga Toxin 2 results in increased apoptotic DNA fragmentation, in Kidney Tubules, Cell Line, Tumor (PMID 12826277)
- Terbutaline inhibits the reaction [Shiga Toxin 2 results in increased apoptotic DNA fragmentation], in Kidney Tubules, Cell Line, Tumor (PMID 12826277)
- Shiga Toxin 2 results in increased apoptotic process, in Kidney Tubules, Cell Line, Tumor (PMID 12826277)
- Terbutaline inhibits the reaction [Shiga Toxin 2 results in increased apoptotic process], in Kidney Tubules, Cell Line, Tumor (PMID 12826277)
- Shiga Toxin 2 results in decreased regulation of mitochondrial membrane potential, in Kidney Tubules, Cell Line, Tumor (PMID 12826277)
- Terbutaline inhibits the reaction [Shiga Toxin 2 results in decreased regulation of mitochondrial membrane potential], in Kidney Tubules, Cell Line, Tumor (PMID 12826277)
